EC 4.1.1.47, tartronate-semialdehyde synthase (SABIO-RK enzyme)
Other names: glyoxylate carboxy-lyase (dimerizing; tartronate-semialdehyde-forming); tartronate semialdehyde carboxylase; glyoxylate carbo-ligase; glyoxylic carbo-ligase; hydroxymalonic semialdehyde carboxylase; tartronic semialdehyde carboxylase; glyoxalate carboligase; glyoxylate carboxy-lyase (dimerizing)
Class: Lyases > Carbon-carbon lyases > carboxy-lyases

Reactions measured:
- 2 Glyoxylate <-> CO2 + 2-Hydroxy-3-oxopropanoate
- Thiamine diphosphate + Acetylphosphinate + GCL <-> GCL-1',4'-iminophosphinolactylThDP
- Thiamine diphosphate + Acetylphosphinate + GCL <-> GCL-ThDP-ligand complex
- Thiamine diphosphate + Methylacetylphosphonate + GCL <-> GCL-1',4'-iminophosphonolactylThDP
- Thiamine diphosphate + Methylacetylphosphonate + GCL <-> GCL-ThDP-ligand complex
- Thiamine diphosphate + GCL + Propionylphosphinate <-> GCL-1',4'-iminophosphinopropionylThDP
- Thiamine diphosphate + GCL + Propionylphosphinate <-> GCL-1',4'-iminophosphinolactylThDP
- Thiamine diphosphate + Methylacetylphosphonate + GCL <-> GCL-1',4'-iminophosphinolactylThDP